Synechococcus elongatus PCC 7942: enzymatic reactions outside pathways, EC 1.7

Source: SynelCyc

Reactions:
- nitric oxide + H2O + an oxidized c-type cytochrome <=> nitrite + a reduced c-type cytochrome + 2 H+ (EC 1.7.2.1; NITRITE-REDUCTASE-CYTOCHROME-RXN)
   enzyme: nitrite reductase related protein, encoded by nirB (SYNPCC7942_1241)
- nitrite [out] + 8 H+ [out] + 6 reduced c-type cytochrome [out] => ammonium [out] + 2 H2O [out] + 6 oxidized c-type cytochrome [out] (EC 1.7.2.2; 1.7.2.2-RXN)
   enzyme: nitrite reductase related protein, encoded by nirB (SYNPCC7942_1241)
- nitrite [out] + a reduced cytochrome c551 [out] + 2 H+ [out] => H2O [out] + nitric oxide [out] + an oxidized cytochrome c551 [out] (EC 1.7.2.1; RXN-15838)
   enzyme: nitrite reductase related protein, encoded by nirB (SYNPCC7942_1241)
- ammonium + 3 NAD(P)+ + 2 H2O <=> nitrite + 3 NAD(P)H + 5 H+ (EC 1.7.1.4; RXN0-6377)
   enzyme: nitrite reductase related protein, encoded by nirB (SYNPCC7942_1241)
- ammonium + 2 H2O + 3 NAD+ <=> nitrite + 3 NADH + 5 H+ (EC 1.7.1.15; RXN-13854)
   enzyme: nitrite reductase related protein, encoded by nirB (SYNPCC7942_1241)
